p400-associated complex

Organism: Homo sapiens

Subunits:
Actin, cytoplasmic 1 (ACTB, UniProt P60709). Actins are highly conserved proteins that are involved in various types of cell motility and are ubiquitously expressed in all eukaryotic cells.
E1A-binding protein p400 (EP400, UniProt Q96L91), EC 3.6.4.-. Component of the NuA4 histone acetyltransferase complex which is involved in transcriptional activation of select genes principally by acetylation of nucleosomal histones H4 and H2A. This modification may both alter nucleosome - DNA interactions and promote interaction of the modified histones with other proteins which positively regulate transcription. May be required for transcriptional activation of E2F1 and MYC target genes during cellular proliferation. The NuA4 complex ATPase and helicase activities seem to be, at least in part, contributed by the association of RUVBL1 and RUVBL2 with EP400. May regulate ZNF42 transcription activity. Component of a SWR1-like complex that specifically mediates the removal of histone H2A.Z/H2AFZ from the nucleosome.
RuvB-like 1 (RUVBL1, UniProt Q9Y265), EC 3.6.4.12. Possesses single-stranded DNA-stimulated ATPase and ATP-dependent DNA helicase (3' to 5') activity; hexamerization is thought to be critical for ATP hydrolysis and adjacent subunits in the ring-like structure contribute to the ATPase activity. Component of the NuA4 histone acetyltransferase complex which is involved in transcriptional activation of select genes principally by acetylation of nucleosomal histones H4 and H2A. This modification may both alter nucleosome - DNA interactions and promote interaction of the modified histones with other proteins which positively regulate transcription. This complex may be required for the activation of transcriptional programs associated with oncogene and proto-oncogene mediated growth induction, tumor suppressor mediated growth arrest and replicative senescence, apoptosis, and DNA repair. The NuA4 complex ATPase and helicase activities seem to be, at least in part, contributed by the association of RUVBL1 and RUVBL2 with EP400. NuA4 may also play a direct role in DNA repair when recruited to sites of DNA damage. Proposed core component of the chromatin remodeling INO80 complex which is involved in transcriptional regulation, DNA replication and probably DNA repair. Plays an essential role in oncogenic transformation by MYC and also modulates transcriptional activation by the LEF1/TCF1-CTNNB1 complex. Essential for cell proliferation. May be able to bind plasminogen at cell surface and enhance plasminogen activation.
RuvB-like 2 (RUVBL2, UniProt Q9Y230), EC 3.6.4.12. Possesses single-stranded DNA-stimulated ATPase and ATP-dependent DNA helicase (5' to 3') activity; hexamerization is thought to be critical for ATP hydrolysis and adjacent subunits in the ring-like structure contribute to the ATPase activity. Component of the NuA4 histone acetyltransferase complex which is involved in transcriptional activation of select genes principally by acetylation of nucleosomal histones H4 and H2A. This modification may both alter nucleosome - DNA interactions and promote interaction of the modified histones with other proteins which positively regulate transcription. This complex may be required for the activation of transcriptional programs associated with oncogene and proto-oncogene mediated growth induction, tumor suppressor mediated growth arrest and replicative senescence, apoptosis, and DNA repair. The NuA4 complex ATPase and helicase activities seem to be, at least in part, contributed by the association of RUVBL1 and RUVBL2 with EP400. NuA4 may also play a direct role in DNA repair when recruited to sites of DNA damage. Proposed core component of the chromatin remodeling INO80 complex which is involved in transcriptional regulation, DNA replication and probably DNA repair. Plays an essential role in oncogenic transformation by MYC and also modulates transcriptional activation by the LEF1/TCF1-CTNNB1 complex. May also inhibit the transcriptional activity of ATF2.
Transformation/transcription domain-associated protein (TRRAP, UniProt Q9Y4A5). Adapter protein, which is found in various multiprotein chromatin complexes with histone acetyltransferase activity (HAT), which gives a specific tag for epigenetic transcription activation. Component of the NuA4 histone acetyltransferase complex which is responsible for acetylation of nucleosomal histones H4 and H2A. Plays a central role in MYC transcription activation, and also participates in cell transformation by MYC. Required for p53/TP53-, E2F1- and E2F4-mediated transcription activation. Also involved in transcription activation mediated by the adenovirus E1A, a viral oncoprotein that deregulates transcription of key genes. Probably acts by linking transcription factors such as E1A, MYC or E2F1 to HAT complexes such as STAGA thereby allowing transcription activation. Probably not required in the steps following histone acetylation in processes of transcription activation. May be required for the mitotic checkpoint and normal cell cycle progression. Component of a SWR1-like complex that specifically mediates the removal of histone H2A.Z/H2AFZ from the nucleosome.